Equation: tropine + an acyl-CoA = an O-acyltropine + CoA + H(+)
Left side:
- tropine [tropinium]: CHEBI:57554; formula C8H16NO, charge 1; SMILES C[NH+]1[C@@H]2CC[C@H]1C[C@@H](O)C2
- an acyl-CoA [acyl-CoA(4−)]: CHEBI:58342; formula C22H31N7O17P3SR, charge -4; SMILES [1*]C(=O)SCCNC(=O)CCNC(=O)[C@H](O)C(C)(C)COP(=O)([O-])OP(=O)([O-])OC[C@H]1O[C@@H](n2cnc3c(N)ncnc32)[C@H](O)[C@@H]1OP(=O)([O-])[O-]
Right side:
- an O-acyltropine [O-acyltropine]: CHEBI:52656; formula C9H14NO2R, charge 0; SMILES [1*]C(=O)O[C@H]1C[C@H]2CC[C@@H](C1)N2C
- CoA [coenzyme A(4−)]: CHEBI:57287; formula C21H32N7O16P3S, charge -4; SMILES CC(C)(COP(=O)([O-])OP(=O)([O-])OC[C@H]1O[C@@H](n2cnc3c(N)ncnc32)[C@H](O)[C@@H]1OP(=O)([O-])[O-])[C@@H](O)C(=O)NCCC(=O)NCCS
- H(+) [hydron]: CHEBI:15378; formula H, charge 1; SMILES [H+]
Reaction SMILES (left to right): C[NH+]1[C@@H]2CC[C@H]1C[C@@H](O)C2.[1*]C(=O)SCCNC(=O)CCNC(=O)[C@H](O)C(C)(C)COP(=O)([O-])OP(=O)([O-])OC[C@H]1O[C@@H](N2C=NC3=C2N=CN=C3N)[C@H](O)[C@@H]1OP(=O)([O-])[O-]>>[1*]C(=O)O[C@H]1C[C@H]2CC[C@@H](C1)N2C.CC(C)(COP(=O)([O-])OP(=O)([O-])OC[C@H]1O[C@@H](N2C=NC3=C2N=CN=C3N)[C@H](O)[C@@H]1OP(=O)([O-])[O-])[C@@H](O)C(=O)NCCC(=O)NCCS.[H+]
Status: approved, chemically balanced.

Literature: PMID:10626376, PMID:1959620, PMID:16720272

Enzyme classification: EC 2.3.1.185, tropine acyltransferase
Cross-references: MetaCyc RXN-9294; KEGG R08712
Rhea entry RHEA:25516.
